Organism: Zea mays
Source: GreenCells
Tissue: ears

Published markers (2):
- Zm00001d004966:  -; https://doi.org/10.1016/j.devcel.2020.12.015
- Zm00001d033709:  -; https://doi.org/10.1016/j.devcel.2020.12.015

Cell type: Determinate lateral organs, ears
